bromodomain adjacent to zinc finger domain protein 1B
KEGG ortholog K11658
Symbol: BAZ1B, WSTF

## Pathways
  ATP-dependent chromatin remodeling (map03082)

## Diseases
  Williams-Beuren syndrome (H01439)

## Functional classification
  KEGG Orthology (KO) > Brite Hierarchies > Protein families: genetic information processing > Chromosome and associated proteins
  Chromosome and associated proteins > Eukaryotic type > Chromatin remodeling factors > WICH complex
  Chromosome and associated proteins > Eukaryotic type > Chromatin remodeling factors > B-WICH complex

## Genes in model organisms
  Homo sapiens (human): BAZ1B
  Mus musculus (house mouse): Baz1b
  Rattus norvegicus (rat): Baz1b
  Danio rerio (zebrafish): baz1b

## References
  Cavellan E et al. The WSTF-SNF2h chromatin remodeling complex interacts with several nuclear proteins in transcription. J Biol Chem 281:16264-71 (2006) doi:10.1074/jbc.M600233200
